RHEA:36707: O-ureido-serine racemase

Enzyme classification: EC 5.1.1.19, O-ureido-serine racemase
Equation: O-ureido-L-serine = O-ureido-D-serine
Left side:
- O-ureido-L-serine [O-ureido-L-serine zwitterion]: CHEBI:73389; formula C4H9N3O4, charge 0; SMILES NC(=O)NOC[C@H]([NH3+])C(=O)[O-]
Right side:
- O-ureido-D-serine [O-ureido-D-serine zwitterion]: CHEBI:74158; formula C4H9N3O4, charge 0; SMILES NC(=O)NOC[C@@H]([NH3+])C(=O)[O-]
Reaction SMILES (left to right): NC(=O)NOC[C@H]([NH3+])C(=O)[O-]>>NC(=O)NOC[C@@H]([NH3+])C(=O)[O-]
Status: approved, chemically balanced.
Cross-references: KEGG R10488; MetaCyc RXN-14459

Enzymes curated in Swiss-Prot (1 proteins, 1 organisms):
- Streptomyces lavendulae: dcsC, O-ureido-serine racemase (D2Z026; experimental; PMID:22307920, PMID:23529730)

Literature: PMID:20086163, PMID:22307920, PMID:23529730
